HXT5 (SGD:S000001138)
Organism: Saccharomyces cerevisiae S288C
Type: Gene Ontology causal activity model

Annotated activities:
- HXT5 has D-glucose transmembrane transporter activity [mutant phenotype: PMID 10618490]
- HXT5 has fructose transmembrane transporter activity [mutant phenotype: PMID 10618490]
- HXT5 has mannose transmembrane transporter activity [mutant phenotype: PMID 10618490]
- HXT5 acts in hexose transmembrane transport [mutant phenotype: PMID 10618490]
- HXT5 acts in D-glucose transmembrane transport [mutant phenotype: PMID 20854260]
Other statements:
- HXT5 (located in cell periphery) [high throughput direct assay: PMID 26928762]
- HXT5 (located in plasma membrane) [high throughput direct assay: PMID 16622836]